DUX4L50 (Homo sapiens): relations recorded in Comparative Toxicogenomics Database

DUX4L50 is affected by ethylparaben [PMID 37690743].